MNXR117084: reaction in the MetaNetX namespace

Reaction: 1-hexadecanoyl-2-(9Z,12Z-octadecadienoyl)-sn-glycero-3-phosphocholine + a reduced flavin + O2 = 1-palmitoyl-2-vernoloyl-phosphatidylcholine + an oxidized flavin + H2O
Not balanced or not checked.
Compounds:
- 1-hexadecanoyl-2-(9Z,12Z-octadecadienoyl)-sn-glycero-3-phosphocholine (MNXM1107143; chebi:73002), C42H80NO8P, charge 0, SMILES CCCCC/C=C\C/C=C\CCCCCCCC(=O)O[C@H](COC(=O)CCCCCCCCCCCCCCC)COP(=O)([O-])OCC[N+](C)(C)C
- a reduced flavin (MNXM728238; chebi:62787), C12H11N4O2*, charge 0, SMILES [*]N1C2=CC(C)=C(C)C=C2NC2=C1NC(=O)NC2=O
- O2 (MNXM735438; chebi:15379), O2, charge 0, SMILES O=O
- 1-palmitoyl-2-vernoloyl-phosphatidylcholine (MNXM13935; metacycM:CPD-12644), C42H80NO9P, charge 0, SMILES CCCCCCCCCCCCCCCC(=O)OC[C@H](COP(=O)([O-])OCC[N+](C)(C)C)OC(=O)CCCCCCC/C=C\CC1OC1CCCCC
- an oxidized flavin (MNXM729100; chebi:60531), C12H8N4O2*, charge -1, SMILES [*]N1C2=CC(C)=C(C)C=C2N=C2C(=O)[N-]C(=O)N=C21
- H2O (WATER; mnx:WATER), H2O, charge 0, SMILES [H]O[H]
EC numbers: 1.14.14.M33

The same reaction in each source database:
- MetaCyc RXN-11671: 1-palmitoyl-2-linoleoyl-phosphatidylcholine + a reduced [NADPH-hemoprotein reductase] + dioxygen => 1-palmitoyl-2-vernoloyl-phosphatidylcholine + an oxidized [NADPH-hemoprotein reductase] + H2O
